Exploring the pathways to chronic lymphocytic leukemia
Exploring the pathways to chronic lymphocytic leukemia. Freda K. Stevenson, et al. Blood. 2021 Sep 9;138(10):827-835. PMC8432043, F1

The CLL microenvironment. The main types of accessory cells in the CLL microenvironment are depicted surrounding the CLL B cell, which is located at the center. CLL cells enter the lymphoid tissue through HEVs (depicted on the right), which also may elaborate chemokines, such as CCL21 and CCL19, which bind CCR7 and can attract CLL cells. HEVs also produce hyaluronic acid (HA), which can activate CD44 on the CLL cell, as it attaches to HEVs via l-selectin (CD62-L) to egress from the blood (CD62-L). In the bottom left corner is a nurse-like cell (NLC), a lymphoma-associated macrophage (LAM) that secretes a number of chemokines, such as CXCL12 or CXCL13, which bind to CXCR4 or CXCR5, respectively, on the CLL cell, attracting it to the microenvironment. The leukemia cell in turn can elaborate chemokines, such as CCL3 and CCL4, which bind to CCR1 and CCR3 (CCR1/3), or CCL17 and CCL22, which bind CCR4, to recruit T cells (depicted in the bottom right) and monocytes, which are the cells that can differentiate into NLCs. Cognate interactions between CD31 and CD38 on NLCs and CLL cells, respectively, may promote CLL-cell survival. The NLC also expresses proteins of the TNF family, such as BAFF (CD257) and a proliferation inducing ligand (APRIL or CD256), which in turn activate TNF-family receptors such as transmembrane activator and calcium-modulator and cyclophilin ligand (CAML) interactor (TACI or CD267), B-cell maturation antigen (BCMA or CD269), or BAFF-receptor (BAFF-R or CD268) on the CLL cell, inducing activation of nuclear factor κ-light chain B (NF-κB). NLCs and stromal cells (depicted on top) also can produce factors that stimulate the CLL cell, such as various Wingless-related integration site (Wnt) factors, with interact with Frizzled (Frz) receptors, or noncanonical Wnt factors, such as Wnt5a, which can bind and activate ROR1 on the CLL cell. Wnt5a also can activate NF-κB via ROR1 signaling, which induces production of cytokines, such as IL-6, which can stimulate signal transducer and activator of transcription 3 (STAT3) in the CLL cell or NLCs. NLCs and stromal cells may elaborate Hedgehog (Hh) factors, which interact with surface Pitch 1 (Ptch1) and Ptch2, blocking their capacity to inhibit Smoothened (Smo), allowing for activation of the Hedgehog-signaling pathway in the CLL cell. Cognate interactions between surface cell adhesion molecules, such as vascular cell adhesion molecule-1 (VCAM-1 or CD106) on the stromal cell, with CLL integrins, such as very late antigen (VLA), enhances CLL cell survival. Self- or environmental antigen (depicted at the bottom of the figure) that is recognized by the sIg expressed by the CLL cell can lead to activation of the BCR signaling pathway. Cognate interactions between the CLL cell and the T cell in the microenvironment also can involve other TNF-family factors, such as CD40 ligand (CD40L or CD154), which enhance expression of chemokines and cytokines, such as IL-4, that further influence the cellular composition of the microenvironment Collectively, the crosstalk between the CLL cell and the accessory cells within this microenvironment provides the perfect niche to foster leukemia-cell proliferation, forming the so-called proliferation centers within lymphoid tissues of patients with CLL. Adapted from Kipps and Choi with permission.

Candidate Homo sapiens genes, from OCR of the figure and alias matching: WNT5A, CXCL12, CXCL13, CD38, CXCR4, CXCR5, PTCH1, PTCH2, CCL3, CCL1, SMO, ROR1, CCL4, CD44, CCR7, CD40, VCAM1, CCR4, CCL21, CCL19, CCR1
